Reaction: H(+) (MNXM1) [side 1] + ADP (MNXM40333) [side 1] + gentamicin C1a (MNXM736476) [side 2] + phosphate (MNXM9) [side 1] = ATP (MNXM3) [side 1] + gentamicin C1a (MNXM736476) [side 1] + H2O (WATER) [side 1]
Mass and charge balanced. Transport between compartments.

The same reaction in each source database:
- ModelSEED: H2O [inside] + ATP [inside] + Gentamicin C1a [inside] = ADP [inside] + Phosphate [inside] + H+ [inside] + Gentamicin C1a [outside]

Names: xenobiotic-transporting ATPase; 3.6.3.44-RXN.ce.metaexp.CPD-14216_CPD-14216; ATP phosphohydrolase (steroid-exporting); ATP phosphohydrolase (xenobiotic-exporting); MDR protein; P-glycoprotein; PDR protein; multidrug-resistance protein; pleiotropic-drug-resistance protein; steroid-transporting ATPase
EC numbers: 3.6.3.44 (Transferred entry: 7.6.2.2)
Source identifiers: ModelSEED rxn18832
MetaNetX MNXR175134
